3-(2,2-dichlorovinyl)-2,2-dimethylcyclopropane carboxylic acid
Rattus norvegicus, Comparative Toxicogenomics Database, MeSH C069616

3-(2,2-dichlorovinyl)-2,2-dimethylcyclopropane carboxylic acid results in decreased activity of protein:
- Esr1 (PMID 20410157)
